Organism: Bos taurus
Type: enzyme
EC: 1.14.11.-
Specific function: Has alpha-ketoglutarate-dependent dioxygenase activity. Does not show detectable activity towards fatty acid CoA thioesters. Is not expected to be active with phytanoyl CoA (By similarity).

Associated metabolites
Iron

Protein: Phytanoyl-CoA dioxygenase domain-containing protein 1 (gene PHYHD1, UniProt Q0IIB1, BMDBP00669)